Curated chemical-gene interactions, Comparative Toxicogenomics Database
Organism: organism not stated

The compound results in decreased expression of protein:
- BCL2, MCL1 (PMID 12446453)

The compound results in decreased activity of protein:
- MAPK1, MAPK3 (PMID 12446453)

The compound results in increased activity of protein:
- CASP3 (PMID 12446453)

Effects on cell and tissue processes:
- benzyloxycarbonyl-leucyl-glutamyl-histidyl-aspartic acid fluoromethyl ketone inhibits the reaction [the compound results in increased apoptotic process], in B-Lymphocytes, Tumor Cells, Cultured (PMID 12446453)
- the compound results in increased apoptotic process, in B-Lymphocytes, Tumor Cells, Cultured (PMID 12446453)
- [the compound results in increased apoptotic process] which results in decreased expression of BCL2 protein, in B-Lymphocytes, Tumor Cells, Cultured (PMID 12446453)
- [the compound results in increased apoptotic process] which results in decreased expression of MCL1 protein, in B-Lymphocytes, Tumor Cells, Cultured (PMID 12446453)

Compound: seocalcitol (MeSH C078903)
